Peptidoglycan biosynthesis in Yersinia pseudotuberculosis serotype O:3 (strain YPIII)

Class: Cell wall biogenesis

Member: D-alanine--D-alanine ligase, gene ddl (YPK_3516), UniProt B1JK79, EC 6.3.2.4
  2 D-alanine + ATP = D-alanyl-D-alanine + ADP + phosphate + H(+) [RHEA:11224]
  Cofactors: Mg(2+), Mn(2+)
  Location: Cytoplasm
  Evidence for the pathway: by sequence model
Member: Phospho-N-acetylmuramoyl-pentapeptide-transferase, gene mraY (YPK_3521), UniProt B1JK84, EC 2.7.8.13
  UDP-N-acetyl-alpha-D-muramoyl-L-alanyl-gamma-D-glutamyl-meso-2,6-diaminopimeloyl-D-alanyl-D-alanine + di-trans,octa-cis-undecaprenyl phosphate = di-trans,octa-cis-undecaprenyl diphospho-N-acetyl-alpha-D-muramoyl-L-alanyl-D-glutamyl-meso-2,6-diaminopimeloyl-D-alanyl-D-alanine + UMP [RHEA:28386]
  Cofactors: Mg(2+)
  Location: Cell inner membrane; Multi-pass membrane protein
  Function: Catalyzes the initial step of the lipid cycle reactions in the biosynthesis of the cell wall peptidoglycan: transfers peptidoglycan precursor phospho-MurNAc-pentapeptide from UDP-MurNAc-pentapeptide onto the lipid carrier undecaprenyl phosphate, yielding undecaprenyl-pyrophosphoryl-MurNAc-pentapeptide, known as lipid I.
  Evidence for the pathway: by sequence model
Member: Biosynthetic peptidoglycan transglycosylase, gene mtgA (YPK_0535), UniProt B1JL77, EC 2.4.99.28
  [GlcNAc-(1->4)-Mur2Ac(oyl-L-Ala-gamma-D-Glu-L-Lys-D-Ala-D-Ala)](n)-di-trans,octa-cis-undecaprenyl diphosphate + beta-D-GlcNAc-(1->4)-Mur2Ac(oyl-L-Ala-gamma-D-Glu-L-Lys-D-Ala-D-Ala)-di-trans,octa-cis-undecaprenyl diphosphate = [GlcNAc-(1->4)-Mur2Ac(oyl-L-Ala-gamma-D-Glu-L-Lys-D-Ala-D-Ala)](n+1)-di-trans,octa-cis-undecaprenyl diphosphate + di-trans,octa-cis-undecaprenyl diphosphate + H(+) [RHEA:23708]
  Location: Cell inner membrane; Single-pass membrane protein
  Evidence for the pathway: by sequence model
Member: UDP-N-acetylglucosamine 1-carboxyvinyltransferase, gene murA (YPK_0518), UniProt B1JL60, EC 2.5.1.7
  phosphoenolpyruvate + UDP-N-acetyl-alpha-D-glucosamine = UDP-N-acetyl-3-O-(1-carboxyvinyl)-alpha-D-glucosamine + phosphate [RHEA:18681]
  Location: Cytoplasm
  Function: Cell wall formation. Adds enolpyruvyl to UDP-N-acetylglucosamine.
  Evidence for the pathway: by sequence model
Member: UDP-N-acetylglucosamine--N-acetylmuramyl-(pentapeptide) pyrophosphoryl-undecaprenol N-acetylglucosamine transferase, gene murG (YPK_3518), UniProt B1JK81, EC 2.4.1.227
  di-trans,octa-cis-undecaprenyl diphospho-N-acetyl-alpha-D-muramoyl-L-alanyl-D-glutamyl-meso-2,6-diaminopimeloyl-D-alanyl-D-alanine + UDP-N-acetyl-alpha-D-glucosamine = di-trans,octa-cis-undecaprenyl diphospho-[N-acetyl-alpha-D-glucosaminyl-(1->4)]-N-acetyl-alpha-D-muramoyl-L-alanyl-D-glutamyl-meso-2,6-diaminopimeloyl-D-alanyl-D-alanine + UDP + H(+) [RHEA:31227]
  Location: Cell inner membrane; Peripheral membrane protein; Cytoplasmic side
  Evidence for the pathway: by sequence model
Member: Glutamate racemase, gene murI (YPK_4072), UniProt B1JQ44, EC 5.1.1.3
  L-glutamate = D-glutamate [RHEA:12813]
  Evidence for the pathway: by sequence model
